Salicylic Acid
organism not stated, Comparative Toxicogenomics Database, MeSH D020156

Salicylic Acid results in decreased expression of mRNA:
- PTGS2 (PMID 16936242)

Interactions in context:
- Salicylic Acid inhibits the reaction [XDH protein results in increased abundance of Reactive Oxygen Species] (PMID 3840323)

Effects on cell and tissue processes:
- [triphenylphosphinesilver binds to Salicylic Acid] which results in decreased fatty acid oxidation (PMID 22552402)
- [[triphenylphosphinesilver binds to Salicylic Acid] which results in decreased fatty acid oxidation] which results in decreased oxidation of Linoleic Acid (PMID 22552402)
- Salicylic Acid affects positive regulation of cAMP-dependent protein kinase activity (PMID 25108154)
